Hmgb2 (MGI:MGI:96157)
GO-CAM causal activity model. Organism: Mus musculus.

Annotated activities:
- Hmgb2 acts causally upstream of or within negative regulation of extrinsic apoptotic signaling pathway via death domain receptors [PMID 19139395]
- Hmgb2 acts causally upstream of or within male gonad development (results in development of testis) [PMID 11262228]
- Hmgb2 acts causally upstream of or within positive regulation of transcription by RNA polymerase II [PMID 11262228]
- Hmgb2 acts causally upstream of or within response to steroid hormone [PMID 11262228]
- Hmgb2 acts causally upstream of or within positive regulation of DNA binding [PMID 7720710]
- Hmgb2 acts causally upstream of or within spermatid nucleus differentiation (occurs in spermatid) [PMID 16765935]
- Hmgb2 acts causally upstream of or within regulation of transcription by RNA polymerase II [PMID 7720710]
- Hmgb2 acts causally upstream of or within spermatogenesis (occurs in testis) [PMID 11262228]
- Hmgb2 has protein domain specific binding; input Pou2f2 [PMID 7720710]
Other statements:
- Hmgb2 (located in nucleus) [PMID 11262228]